Pathway figure: Transcriptome and carotenoid profiling of different varieties of Coffea arabica provides insights into fruit color formation
Paper: Transcriptome and carotenoid profiling of different varieties of Coffea arabica provides insights into fruit color formation. Faguang Hu, et al. Plant Divers. 2022 May;44(3):322-334. PMC9209900, F6

Caption: A: Schematic diagram of carotenoid biosynthetic pathway and known enzymes (red font) and B: their corresponding differentially expressed genes in the present study in Coffea arabica (the heatmap gives log2fold change between the yellow (YF) colored fruits relative to purple (PF), red (RF) and orange (ORF) colored fruits. Expression with positive values in the legend of the heatmap at the right side of the figure means lower expression in YF while negative values means higher expression relative to either PF, RF or ORF (See heatmap key in B). GGPP: geranyl–geranyl diphosphate; PSY: phytoene synthase; LYCE: lycopene epsilon-cyclase [EC:5.5.1.18]; CHXB/E: beta-ring hydroxylase [EC:1.14.15.24] (or LUT5); BCIS: beta-carotene isomerase, CCD7 and CCD8: carotenoid cleavage dioxygenases 7 and 8, respectively [EC:1.13.11.68–69]; ZEP: zeaxanthin epoxidase [EC:1.14.15.21]; VDE: violaxanthin de-epoxidase [EC:1.23.5.1]; BCIS: beta-carotene isomerase [EC:5.2.1.14]; AAO3: abscisic-aldehyde oxidase [EC:1.2.3.14]; ABA2: xanthoxin dehydrogenase [EC:1.1.1.288]; NCED: 9-cis-epoxycarotenoid dioxygenase [EC:1.13.11.51]; CYP7070A: (+)-abscisic acid 8′-hydroxylase [EC:1.14.14.137]; and AOG: abscisate beta-glucosyltransferase [EC:2.4.1.263].
